Automatic matches of the figure's words to Homo sapiens gene names (unchecked): IFNG, INHBA, MAPK13, SMAD2, SMAD3, INHBB, ROCK2, MAPK3, FST, SMAD7, MAPK1, MYC, TNF, MAPK12, THBS3, MAPK9, BMP6, DSP, MAPK11, TGFB3, MAPK10, TGFB2, BMP8B, GDF7, GDF1, GDF2, BMP10, SMURF2, SP1, GDF6, BMP1, BMP2, BMP3, EP300, ACVR1, BMP15, GDF3, BMP4, MAPK8, BMP8A, TGFB1, NRAS, HRAS, KRAS, MAPK14, ROCK1, TGFBR1, TGFBR2, THBS1, RBX1, GDF5, BMP5, THBS2, BMP7

Caption: TGF-beta signaling highlighted in KEGG pathway analysis in parallel with SPIA pathway analysis by using microarray result of SNU-2414 set. Genes that were upregulated more than two-fold were highlighted in red in KEGG diagram and the list from SPIA pathway. Genes that were downregulated more than two-fold were highlighted in blue in KEGG diagram and the list from SPIA pathway. Genes that were up- or downregulated more than 1.5-fold were highlighted in purple in KEGG diagram.
Paper: Establishment and Characterization of Paired Primary and Peritoneal Seeding Human Colorectal Cancer Cell Lines: Identification of Genes That Mediate Metastatic Potential. Soon-Chan Kim, et al. Transl Oncol. 2018 Oct;11(5):1232-1243. PMC6097464, SF11
Pathway figure: TGF-beta signaling highlighted in KEGG pathway analysis in parallel with SPIA pathway analysis by using microarray result of SNU-2414 set
